Oligopeptide transport system permease protein oppC (oppC, b1245, UniProt P0AFH6)

Organism: Escherichia coli K-12 MG1655
Location: Cell inner membrane; Multi-pass membrane protein
General function: Involved in transporter activity
Specific function: Part of the binding-protein-dependent transport system for oligopeptides; probably responsible for the translocation of the substrate across the membrane

Metabolites
Adenosine triphosphate; ADP; Cysteinylglycine; D-Alanyl-D-alanine; D-Pantothenoyl-L-cysteine; gamma-Glutamyl-Se-methylselenocysteine; Glutathione; Homocarnosine; Hydrogen ion; L-Ala-D-Glu-meso-A2pm; L-alanine-D-glutamate-meso-2,6-diaminoheptanedioate; L-Alanine-D-glutamate-meso-2,6-diaminoheptanedioate-D-alanine; L-Cystathionine; N-Acetylmuramoyl-L-alanyl-D-glutamyl-meso-2,6-diaminopimelyl-D-alanyl-D-alanine-diphosphoundecaprenol; Pantetheine 4'-phosphate; Phosphate; S-(Hydroxymethyl)glutathione; S-Formylglutathione; S-Lactoylglutathione; Water

Gene Ontology
Component: cell part; membrane
Function: transporter activity
Process: establishment of localization; transport

References
PMID 9097039, PMID 9278503, PMID 15919996, PMID 16738553